MNXR111017: 2-dimethylallyl-(6aS,11aS)-3,6a,9-trihydroxypterocarpan,[reduced NADPH---hemoprotein reductase]:oxygen oxidoreductase (cyclizing)

Reaction: Glyceollin + [Oxidized NADPH---hemoprotein reductase] + 2 H2O = (6aS,11aS)-2-dimethylallyl-3,6a,9-trihydroxypterocarpan + [Reduced NADPH---hemoprotein reductase] + O2
Not balanced or not checked.
Compounds:
- Glyceollin (MNXM11704; keggC:C15601)
- [Oxidized NADPH---hemoprotein reductase] (MNXM729103; keggC:C03161)
- H2O (WATER; mnx:WATER), H2O, charge 0, SMILES [H]O[H]
- (6aS,11aS)-2-dimethylallyl-3,6a,9-trihydroxypterocarpan (MNXM1510; chebi:50118), C20H20O5, charge 0, SMILES CC(C)=CCC1=CC2=C(C=C1O)OC[C@@]1(O)C3=C(C=C(O)C=C3)O[C@@H]21
- [Reduced NADPH---hemoprotein reductase] (MNXM728239; keggC:C03024)
- O2 (MNXM735438; chebi:15379), O2, charge 0, SMILES O=O
EC numbers: 1.14.14.135 (glyceollin synthase)

The same reaction in each source database:
- KEGG R07356 (2-dimethylallyl-(6aS,11aS)-3,6a,9-trihydroxypterocarpan,[reduced NADPH---hemoprotein reductase]:oxygen oxidoreductase (cyclizing)): Glyceocarpin + [Reduced NADPH---hemoprotein reductase] + Oxygen <=> Glyceollin + [Oxidized NADPH---hemoprotein reductase] + 2 H2O
